Pdhx, pyruvate dehydrogenase complex, component X (Mus musculus)
============================================================

Lipid-related gene in the LIPID MAPS Proteome Database (LMP000583). Gene ID 27402. UniProt Q8BKZ9.

Synonyms: AI481367; E3bp; Pdx1
Alternate names: pyruvate dehydrogenase protein X component, mitochondrial; lipoyl-containing pyruvate dehydrogenase complex component X; dihydrolipoamide dehydrogenase-binding protein of pyruvate dehydrogenase complex (E3-binding protein) (proX)
Map Location: 2 E2 2
Function: Required for anchoring dihydrolipoamide dehydrogenase (E3) to the dihydrolipoamide transacetylase (E2) core of the pyruvate dehydrogenase complexes of eukaryotes. This specific binding is essential for a functional PDH complex (By similarity). {ECO:0000250}.
Similarity: Belongs to the 2-oxoacid dehydrogenase family. {ECO:0000305}.
Similarity: Contains 1 lipoyl-binding domain. {ECO:0000255 PROSITE-ProRule:PRU01066, ECO:0000305}.
Subcellular Location: Mitochondrion matrix {ECO:0000250}.
Subunit: Part of the inner core of the multimeric pyruvate dehydrogenase complex that is composed of about 48 DLAT and 12 PDHX molecules. This core binds multiple copies of pyruvate dehydrogenase (E1), dihydrolipoamide acetyltransferase (DLAT, E2) and lipoamide dehydrogenase (DLD, E3) (By similarity). {ECO:0000250}.
Reactome pathways: Regulation of pyruvate dehydrogenase (PDH) complex
GO function: transferase activity, transferring acyl groups (IEA)
GO component: mitochondrion (IDA)
Domains: 2-oxo acid dehydrogenase, lipoyl-binding site; 2-oxoacid dehydrogenase acyltransferase, catalytic domain; Biotin/lipoyl attachment; Chloramphenicol acetyltransferase-like domain; E3-binding domain; Single hybrid motif